Kinetic measurements of one enzymatic reaction
Also curated for: Corynebacterium sp. EC 1.1.1.346 2,5-didehydrogluconate reductase (2-dehydro-L-gulonate-forming) (PMID 9618487).

Reaction: NADP+ + 2-Dehydro-L-idonate <-> H+ + NADPH + 2,5-Didehydro-D-gluconate (SABIO-RK)
KEGG Reaction: R08878